Pathway figure: Mechanism and role of apoptosis in heart failure
Paper: Programmed Cell Death in Heart Failure: Mechanisms, Impacts, and Therapeutic Prospects. Dongda Wu, et al. Rev Cardiovasc Med. 2025 Jul;26(7). PMC12326417, F1
Possible Homo sapiens genes, matched automatically to the figure's text: BAX, TNF, FAS, HAND2

Caption: The mechanism and role of apoptosis in heart failure. The extrinsic pathway is initiated when death ligands (such as TNF and Fas Ligand) bind to their canonical death receptors and subsequently form the death-inducing signaling complex (DISC), which then activates caspase 8 as its effector, resulting in apoptosis. Granzyme B (GrB), as a potential multifunctional pro-inflammatory molecule, participates in the activation of caspase 8, which contributes to apoptosis. In the intrinsic pathway, pro-apoptotic proteins like Bax and Bak facilitate the release of cytochrome c from the mitochondria into the cytosol. This release triggers the activation of caspases, especially caspase-9, which subsequently activates effector caspases such as caspase-3, leading to apoptosis. Additionally, mitochondrial dysfunction frequently leads to an increased production of reactive oxygen species (ROS), which can further enhance apoptotic signaling and contribute to cell death. damage-associated molecules pattern (DAMP) signals can induce the down-regulation of miR-1 and miR-133, which in turn might facilitate the translation of crucial apoptosis regulators, such as the heat shock protein 70 (HSP70). The HSP70 chaperone is capable of connecting the apoptotic protease-activating factor 1 (APAF1)/CASPASE3 complex and caspase-9, potentially suppressing the activation of apoptosis. microRNA (miR)-122 can promote cardiomyocyte apoptosis by inhibiting the Hand2 transcription factor, which subsequently leads to an increase in the expression of dynamin-related protein-1 (Drp1). However, miR-19b-1 has been found to counteract cardiac apoptosis. The cumulative effect of increased cardiomyocyte apoptosis not only reduces the heart’s contractile capacity but also promotes adverse remodeling and fibrosis, and ultimately leads to a worsening outcome of heart failure. Fig. 1 was created with Figdraw
